gamma-secretase complex (gamma-secretase complex [plasma membrane])
Signalling relations curated in SPIKE. Organism: Homo sapiens.
Generated from Reactome gamma_secretase_complex__plasma_membrane_1

Pharmacological Research: b-Amyloid precursorproteinmetabolism:focusonthefunctionsand
degradation ofitsintracellulardomain May 2010

- Complex with members: NCSTN, APH1A, PSENEN, PSEN1, PSEN2